PTPN11 is the first identified proto-oncogene that encodes a tyrosine phosphatase
PTPN11 is the first identified proto-oncogene that encodes a tyrosine phosphatase. Rebecca J. Chan, et al. Blood. 2007 Feb 1;109(3):862-867. PMC1785139, Figure 3

Schematic diagram showing ligand-stimulated Ras activation, the Ras-Erk pathway, and the human diseases found to date associated with mutation of multiple molecules participating in this signaling cascade. NL/MGCL indicates Noonanlike/multiple giant cell lesion; CFC, cardio-facio-cutaneous; JMML, juvenile myelomonocytic leukemia.
